A KEGG ortholog group

## Functional classification
  KEGG Orthology (KO) > Brite Hierarchies > Protein families: genetic information processing > Transcription factors
  Transcription factors > Eukaryotic type > Zinc finger > Cys2His2 PRDM

The ortholog described above: PR domain zinc finger protein 11
KEGG ortholog K24644
Symbol: PRDM11
EC: 2.1.1.-

## Genes in model organisms
  Homo sapiens (human): PRDM11
  Mus musculus (house mouse): Prdm11
  Rattus norvegicus (rat): Prdm11
  Danio rerio (zebrafish): prdm11

## References
  Fog CK et al. Loss of PRDM11 promotes MYC-driven lymphomagenesis. Blood 125:1272-81 (2015) PMID:25499759
